Enzyme: methyl halide transferase
EC 2.1.1.165
Class: Transferases > Transferring one-carbon groups > Methyltransferases
Systematic name: S-adenosylmethionine:iodide methyltransferase
Also called: MCT; methyl chloride transferase; S-adenosyl-L-methionine:halide/bisulfide methyltransferase; AtHOL1; AtHOL2; AtHOL3; HARMLESS TO OZONE LAYER protein; HMT; S-adenosyl-L-methionine: halide ion methyltransferase; SAM:halide ion methyltransferase

Reaction:
- S-adenosyl-L-methionine + iodide = S-adenosyl-L-homocysteine + methyl iodide

Reactions in KEGG:
- S-Adenosyl-L-methionine + Iodide + H+ <=> S-Adenosyl-L-homocysteine + Methyl iodide (R09523)

Substrates:
- S-adenosyl-L-methionine; iodide

Products:
- S-adenosyl-L-homocysteine; methyl iodide

Comment:
- This enzyme contributes to the methyl halide emissions from Arabidopsis [6].

Orthologs:
- methyl halide transferase (HOL, K21552): Arabidopsis HOL1, HOL2, HOL3

History:
- EC 2.1.1.165 created 2010

References:
- Ni X and Hager LP. Expression of Batis maritima methyl chloride transferase in Escherichia coli. Proc Natl Acad Sci U S A 96:3611-5 (1999) PMID:10097085
- Saxena D et al. Biochemical characterization of chloromethane emission from the wood-rotting fungus phellinus pomaceus Appl Environ Microbiol 64:2831-5 (1998) PMID:9687437
- Attieh JM et al. Purification and characterization of a novel methyltransferase responsible for biosynthesis of halomethanes and methanethiol in Brassica oleracea. J Biol Chem 270:9250-7 (1995) PMID:7721844
- Itoh N et al. Involvement of S-adenosylmethionine-dependent halide/thiol methyltransferase (HTMT) in methyl halide emissions from agricultural plants: isolation and characterization of an HTMT-coding gene from Raphanus sativus (daikon radish). BMC Plant Biol 9:116 (2009) PMID:19723322
- Ohsawa N et al. Purification and characterization of a monohalomethane-producing enzyme S-adenosyl-L-methionine: halide ion methyltransferase from a marine microalga, Pavlova pinguis. Biosci Biotechnol Biochem 65:2397-404 (2001) PMID:11791711
- Nagatoshi Yand Nakamura T. Characterization of three halide methyltransferases in Arabidopsis thaliana. Plant Biotechnol 24:503-506 (2007)
